HLA-F: pathway-derived functional interactions
Reactome functional interaction network. Organism: Homo sapiens.

- HLA-F inhibits (-) and is acted on by [catalysis, inhibition, same complex, shared input] SAR1B, SEC23A, SEC24A, SEC24B, SEC24C, SEC24D.
- HLA-F is acted on by [catalysis, same complex, shared input] SEC13, SEC31A.
- HLA-F is acted on by [expression control] ATF2, NFKB1.
- HLA-F is functionally linked, without direction, to [same complex, same reaction, shared input] ATG14, BECN1, PIK3C3, PIK3R4.
- HLA-F is functionally linked, without direction, to [same complex, shared input] B2M, CALR, CANX, CD247, CD3D, CD3E, CD3G, CD8A, CD8B, PDIA3, TAP1, TAP2, TAPBP, TRAC, TRAV19, TRAV29DV5, TRAV8-4, TRBC1, TRBV12-3, TRBV7-9.
- HLA-F is functionally linked, without direction, to [same complex] LNPEP.
- HLA-F is functionally linked, without direction, to [shared input] HLA-A, HLA-B, HLA-C, HLA-E, HLA-G, HLA-H, SNAP23, VAMP3, VAMP8.